Pathway figure: Decreased translation of Dio3 mRNA is associated with drug-induced hepatotoxicity
Paper: Decreased translation of Dio3 mRNA is associated with drug-induced hepatotoxicity. Kate M. Dudek, et al. Biochem J. 2013 Jul 1;453(Pt 1):71-82. PMC3682751, F3
Automatic matches of the figure's words to Homo sapiens gene names (unchecked): INA, CP, TRA, CA1
Automatic matches of the figure's words to Mus musculus gene names (unchecked): Ina, Cp, te

Caption: All mRNAs that demonstrated a change in translational efficiency were subject to pathway analysis using Ingenuity® IPA software. TR/RXR was identified as a key pathway. Associated RXR canonical pathways are also highlighted (‘CP’): FXR, farnesoid X receptor; IL-1, interleukin 1; LPS, lipopolysaccharide; LXR, liver X receptor; PPARα, peroxisome-proliferator-activated receptor α; PXR, pregnane X receptor. Dio3 plays a regulatory role in the TR/RXR pathway via the control it exerts over thyroid levels.
